Reaction: Prostaglandin-f2beta (MNXM740258) [side 1] = Prostaglandin-f2beta (MNXM740258) [side 2]
Mass and charge balanced. Transport between compartments.
Compounds:
- Prostaglandin-f2beta (MNXM740258; biggM:HC02216), C20H33O5, charge -1, SMILES CCCCC[C@H](O)/C=C/[C@@H]1[C@@H](CC=CCCCC(=O)[O-])[C@H](O)C[C@H]1O

The same reaction in each source database:
- BiGG: Prostaglandin-f2beta [model boundary] = Prostaglandin-f2beta [extracellular]
- BiGG: Prostaglandin-f2beta [cytosol] = Prostaglandin-f2beta [extracellular]
- VMH: prostaglandin-f2beta [extracellular] => prostaglandin-f2beta [cytosol]

Names: Prostaglandin-f2beta exchange; Organic anion transporter 5 Utilized transport

Source identifiers: BiGG EX_HC02216_e, BiGG r2366, VMH r2366
MetaNetX MNXR106250
